EC 1.13.12.16: nitronate monooxygenase (BRENDA) (part 3 of 3)
Reaction: ethylnitronate + O2 = acetaldehyde + nitrite + other products

kcat/KM:
- investigation of the pH effects on the kcat/Km-values; Neurospora crassa [Francis 2006]
- 0.001 mM-1 s-1 for O2 (30°C, pH 8, wild-type enzyme); Neurospora crassa [Francis 2008]
- 0.0055 mM-1 s-1 for O2 (30°C, pH 8, mutant enzyme H196N); Neurospora crassa [Francis 2008]
- 0.04 mM-1 s-1 for nitroethane (at pH 6.0 and 30°C); Neurospora crassa [Francis 2006]
- 0.35 mM-1 s-1 for 1-nitrobutane (in 50 mM Tris-HCl, pH 8 at 30°C); Neurospora crassa [Francis 2005]
- 0.375 mM-1 s-1 for nitroethane (at pH 9.0 and 30°C); Neurospora crassa [Francis 2006]
- 0.48 mM-1 s-1 for 1-nitroethane (pH and temperature not specified in the publication); Neurospora crassa [Torres-Guzman 2021]
- 0.48 mM-1 s-1 for nitroethane (in 50 mM Tris-HCl, pH 8 at 30°C); Neurospora crassa [Francis 2005]
- 0.56 mM-1 s-1 for nitroethane (at pH 8.0 and 30°C); Neurospora crassa [Francis 2006]
- 0.61 mM-1 s-1 for 1-nitropentane (in 50 mM Tris-HCl, pH 8 at 30°C); Neurospora crassa [Francis 2005]
- 0.83 mM-1 s-1 for 1-Nitropropane (in 50 mM Tris-HCl, pH 8 at 30°C); Neurospora crassa [Francis 2005]
- 0.83 mM-1 s-1 for 1-Nitropropane (pH and temperature not specified in the publication); Neurospora crassa [Torres-Guzman 2021]
- 1.02 mM-1 s-1 for ethylnitronate (30°C, pH 8, wild-type enzyme); Neurospora crassa [Francis 2008]
- 1.1 mM-1 s-1 for 1-nitrohexane (in 50 mM Tris-HCl, pH 8 at 30°C); Neurospora crassa [Francis 2005]
- 1.2 mM-1 s-1 for pentyl 1-nitronate (pH and temperature not specified in the publication); Neurospora crassa [Torres-Guzman 2021]
- 1.2 mM-1 s-1 for pentyl-1-nitronate (in 50 mM Tris-HCl, pH 8 at 30°C); Neurospora crassa [Francis 2005]
- 1.6 mM-1 s-1 for propyl-2-nitronate; Cyberlindnera mrakii [Mijatovic 2008]
- 10000 mM-1 s-1 for propionate 3-nitronate (at pH 7.5 and 30°C); Cyberlindnera saturnus [Agniswamy 2018]
- 11.4 mM-1 s-1 for propyl 1-nitronate (pH and temperature not specified in the publication); Neurospora crassa [Torres-Guzman 2021]
- 11.4 mM-1 s-1 for propyl-1-nitronate (in 50 mM Tris-HCl, pH 8 at 30°C); Neurospora crassa [Francis 2005]
- 11000 mM-1 s-1 for O2 (pH 5.5, 30°C); Cyberlindnera saturnus [Smitherman 2013]
- 112 mM-1 s-1 for butyl-1-nitronate; Cyberlindnera mrakii [Mijatovic 2008]
- 11818.2 mM-1 s-1 for propionate-3-nitronate (pH 7.5, 30°C, recombinant enzyme); Pseudomonas aeruginosa [Salvi 2014]
- 121 mM-1 s-1 for pentyl-1-nitronate; Cyberlindnera mrakii [Mijatovic 2008]
- 129 mM-1 s-1 for ethylnitronate; Cyberlindnera mrakii [Mijatovic 2008]
- 130 mM-1 s-1 for hexyl-1-nitronate; Cyberlindnera mrakii [Mijatovic 2008]
- 1300 mM-1 s-1 for propionate-3-nitronate (pH 7.4, 30°C); Neurospora crassa [Francis 2012]
- 1300 mM-1 s-1 for propionate-3-nitronate (pH and temperature not specified in the publication); Neurospora crassa [Torres-Guzman 2021]
- 14330 mM-1 s-1 for propionate 3-nitronate (pH 5.5, 30°C); Cyberlindnera saturnus [Smitherman 2013]
- 15000 mM-1 s-1 for O2 (at pH 7.5 and 30°C); Cyberlindnera saturnus [Agniswamy 2018]
- 16 mM-1 s-1 for hexyl 1-nitronate (pH and temperature not specified in the publication); Neurospora crassa [Torres-Guzman 2021]
- 16 mM-1 s-1 for hexyl-1-nitronate (in 50 mM Tris-HCl, pH 8 at 30°C); Neurospora crassa [Francis 2005]
- 16.5 mM-1 s-1 for ethyl nitronate (in 50 mM Tris-HCl, pH 8 at 30°C); Neurospora crassa [Francis 2005]
- 16.5 mM-1 s-1 for ethyl nitronate (pH and temperature not specified in the publication); Neurospora crassa [Torres-Guzman 2021]
- 16.8 mM-1 s-1 for ethylnitronate (30°C, pH 8, mutant enzyme H196N); Neurospora crassa [Francis 2008]
- 16.9 mM-1 s-1 for ethyl nitronate (at pH 8.0 and 30°C); Neurospora crassa [Francis 2006]
- 170 mM-1 s-1 for propyl-1-nitronate; Cyberlindnera mrakii [Mijatovic 2008]
- 186.71 mM-1 s-1 for propyl-1-nitronate (pH 7.5, 30°C, recombinant enzyme); Pseudomonas aeruginosa [Salvi 2014]
- 2.5 mM-1 s-1 for ethyl nitronate (at pH 9.0 and 30°C); Neurospora crassa [Francis 2006]
- 200 mM-1 s-1 for ethyl nitronate (pH 8, 30°C); Cyberlindnera saturnus [Smitherman 2013]
- 2000 mM-1 s-1 for propionate 3-nitronate (at pH 7.4 and 30°C); Neurospora crassa [Vodovoz 2020]
- 25.4 mM-1 s-1 for ethyl nitronate (at pH 6.0 and 30°C); Neurospora crassa [Francis 2006]
- 2800 mM-1 s-1 for propionate-3-nitronate (pH 7.4, 30°C); Cyberlindnera saturnus [Francis 2012]
- 29 mM-1 s-1 for propyl-2-nitronate (pH 7.5, 30°C, recombinant enzyme); Pseudomonas aeruginosa [Salvi 2014]
- 3.5 mM-1 s-1 for 3-nitropropionic acid (at pH 7.4 and 30°C); Neurospora crassa [Vodovoz 2020]
- 300 mM-1 s-1 for ethyl nitronate (pH 5.5, 30°C); Cyberlindnera saturnus [Smitherman 2013]
- 33 mM-1 s-1 for butyl-1-nitronate (pH 7.5, 30°C, recombinant enzyme); Pseudomonas aeruginosa [Salvi 2014]
- 33000 mM-1 s-1 for O2 (kcat_Km at least 33000 1/sec*mM with propionate 3-nitronate as cosubstrate, at pH 7.4 and 30°C); Neurospora crassa [Vodovoz 2020]
- 41 mM-1 s-1 for ethyl nitronate (pH 11, 30°C); Cyberlindnera saturnus [Smitherman 2013]
- 42000 mM-1 s-1 for O2 (kcat_Km at least 42000 1/sec*mM, with 3-nitropropionic acid as cosubstrate, at pH 7.4 and 30°C); Neurospora crassa [Vodovoz 2020]
- 46 mM-1 s-1 for ethyl nitronate (pH 6, 30°C); Cyberlindnera saturnus [Smitherman 2013]
- 5.6 mM-1 s-1 for butyl 1-nitronate (pH and temperature not specified in the publication); Neurospora crassa [Torres-Guzman 2021]
- 5.6 mM-1 s-1 for butyl-1-nitronate (in 50 mM Tris-HCl, pH 8 at 30°C); Neurospora crassa [Francis 2005]
- 7.6 mM-1 s-1 for 3-nitropropionate (pH 7.4, 30°C); Neurospora crassa [Francis 2012]
- 7.6 mM-1 s-1 for 3-nitropropionate (pH and temperature not specified in the publication); Neurospora crassa [Torres-Guzman 2021]
- 70 mM-1 s-1 for ethylnitronate (pH 7.5, 30°C, recombinant enzyme); Pseudomonas aeruginosa [Salvi 2014]
- 91 mM-1 s-1 for pentyl-1-nitronate (pH 7.5, 30°C, recombinant enzyme); Pseudomonas aeruginosa [Salvi 2014]

Specific activity:
- 0.46 µmol/min/mg; Fusarium oxysporum [Kido 1978b]
- 10000 µmol/min/mg; Neurospora crassa [Gorlatova 1998]
- 13 µmol/min/mg (cell free extract); Neurospora crassa [Francis 2005]
- 15.5 µmol/min/mg; Cyberlindnera mrakii [Kido 1976b]
- 397 µmol/min/mg; Cyberlindnera mrakii [Kido 1984a]
- 49 µmol/min/mg (after DEAE-Sepharose column chromatography purification only); Neurospora crassa [Francis 2005]
- 80 µmol/min/mg (after DEAE-Sepharose column chromatography and octyl-Sepharose column chromatography purification); Neurospora crassa [Francis 2005]
- 80 µmol/min/mg (after DEAE-Sepharose column chromatography and octyl-Sepharose column chromatography purification; at 25°C assay temperature, purified recombinant enzyme, substrate ethyl nitronate); Neurospora crassa [Francis 2005]
- 80 µmol/min/mg (at 25°C assay temperature, purified recombinant enzyme, substrate ethyl nitronate); Neurospora crassa [Francis 2005]

Function:
- four conserved motifs are identified in PA4202. Oxidation of propionate-3-nitronate by NMO yields malonic semialdehyde, which is an important metabolite that can be converted to acetyl-CoA, acetate, or 3-hydroxypropionate and enter various catabolic or anabolic pathways. Active site structure analysis, overview; Pseudomonas aeruginosa [Salvi 2014]
- evolution (NMO is a member of the group H flavin-dependent monooxygenases); Pseudomonas aeruginosa [Salvi 2014]
- malfunction (a knockout mutant of Neurospora crassa lacking NMO is inhibited by concentrations of propionate-3-nitronate and 3-nitropropionate); Neurospora crassa [Francis 2012]
- malfunction (deletion of the nmoA gene results in an increased sensitivity of the cells to 3-nitropropionic acid (3-NPA), phenotype, overview); Pseudomonas aeruginosa [Vercammen 2015]
- malfunction (the mixture propionate-3-nitronate/3-nitropropionate is toxic to recombinant Escherichia coli cells lacking expression of NMO, but the toxicity is overcome through either induction of the gene for NMO or through addition of exogenous enzyme to the cultures); Neurospora crassa, Cyberlindnera saturnus [Francis 2012]
- physiological function (nitronate monooxygenase oxidizes the mitochondrial toxin propionate 3-nitronate to malonate semialdehyde, and detoxifies the deadly toxin); Pseudomonas aeruginosa [Salvi 2014]
- physiological function (role of the nitronate monooxygenase protein in the detoxification of nitronate. At physiological pH, 3-nitropropionate, a nitro toxin produced by plants and fungi, exists in equilibrium with its conjugate base, propionate-3-nitronate, the tauromer of 3-nitropropionic acid); Pseudomonas aeruginosa [Vercammen 2015]

Expression:
- down-regulated (negatively regulated by the transcriptional repressor KstR); Mycobacterium tuberculosis [Klinkenberg 2013]
- up-regulated (the enzyme is expressed during Metarhizium brunneum infection of Plutella xylostella); Metarhizium brunneum [Cervantes Quintero 2020]

Source tissue:
- mycelium; Fusarium oxysporum, Neurospora crassa, Metarhizium brunneum [Kido 1978b, Gorlatova 1998, Cervantes Quintero 2020]

Variants:
- construction of an enzyme deletion mutant by the in vivo recombination system of the yeast Saccharomyces cerevisiae strain InvSc1, overview. Quantitative RT-PCR enzyme expression analysis. The expression of ddlA is not changed in the DELTAnmoA mutant compared to the wild-type; Pseudomonas aeruginosa [Vercammen 2015]
- H152A (His152 likely functions as the catalytic base that initiates oxidation of neutral substrates by abstracting a proton from the alpha-carbon); Pseudomonas aeruginosa [Ha 2006]
- H152A (site-directed mutagenesis. His152 likely functions as the catalytic base that initiates oxidation of neutral substrates by abstracting a proton from the alpha-carbon); Pseudomonas aeruginosa [Ha 2006]
- H179D (mutant enzyme shows no activity. Crystal structure of mutant H179D is determined: The structural superimposition of wild-type Sa-NAO and mutant H179D-nitroethane shows no significant structural variation); Streptomyces ansochromogenes [Li 2011]
- H179K (mutant enzyme shows no activity); Streptomyces ansochromogenes [Li 2011]
- H179V (mutant enzyme shows no activity); Streptomyces ansochromogenes [Li 2011]
- H196N (site-directed mutagenesis, does to catalyze the formation of ethylnitronate from nitroethane. It is a better catalyst than the wild-type enzyme for oxidative turnover with ethylnitronate); Neurospora crassa [Francis 2008]
- H196N (the H196N variant form of the enzyme does to catalyze the formation of ethylnitronate from nitroethane. The H196N variant is a better catalyst than the wild-type enzyme for oxidative turnover with ethylnitronate); Neurospora crassa [Francis 2008]
- H199A (mutant shows no enzymatic function); Mycobacterium tuberculosis [Klinkenberg 2013]
- S288A (mutant enzyme forms inclusion bodies when overexpressed in Escherichia coli); Pseudomonas aeruginosa [Ha 2006]
- S288A (site-directed mutagenesis. Mutant enzyme forms inclusion bodies when overexpressed in Escherichia coli); Pseudomonas aeruginosa [Ha 2006]

Subunits:
- enzyme surface structure analysis using the structure PDB Code 2GJN; Pseudomonas aeruginosa [Gadda 2009]
- purified enzyme shows a single protein band upon disc-gel electrophoresis; Cyberlindnera mrakii [Kido 1976b]
- the dimer interface includes eight contacts mainly in the FMN-binding domain and it does not seem to be directly relevant for catalysis as it is far from the active site pocket, structure analysis, overview; Pseudomonas aeruginosa [Salvi 2014]
- dimer (1 * 25000 + 1 * 39000, SDS-PAGE); Cyberlindnera mrakii [Kido 1976a]
- dimer (2 * 40000, SDS-PAGE); Neurospora crassa [Gorlatova 1998]
- dimer (2 * 40000, recombinant enzyme, SDS-PAGE); Neurospora crassa [Francis 2005]
- homodimer; Neurospora crassa [Torres-Guzman 2021]
- homodimer (2 * 40000, gel filtration, heat denaturation, and mass spectroscopic analysis); Neurospora crassa [Francis 2005]
- monomer (1 * 37000, dynamic light scattering analysis); Pseudomonas aeruginosa [Ha 2006]
- monomer (1 * 42000, SDS-PAGE); Cyberlindnera mrakii [Kido 1984a]
- monomer (monomer 1 * 37000, dynamic light scattering analysis); Pseudomonas aeruginosa [Ha 2006]
- tetramer (4 * 47000, SDS-PAGE); Fusarium oxysporum [Kido 1978b]

Molecular weight:
- 185000 Da (gel filtration); Fusarium oxysporum [Kido 1978b]
- 25000 Da (1 * 25000 + 1 * 39000, SDS-PAGE); Cyberlindnera mrakii [Kido 1976a]
- 37000 Da (dynamic light scattering analysis); Pseudomonas aeruginosa [Ha 2006]
- 39000 Da (1 * 25000 + 1 * 39000, SDS-PAGE); Cyberlindnera mrakii [Kido 1976a]
- 39920 Da (calculated); Neurospora crassa [Francis 2005]
- 39920 Da (calculated from the amino acid composition of the enzyme); Neurospora crassa [Francis 2005]
- 40000 Da (2 * 40000, SDS-PAGE); Neurospora crassa [Gorlatova 1998]
- 40000 Da (SDS-PAGE); Neurospora crassa, Cyberlindnera mrakii [Francis 2005, Mijatovic 2008]
- 42000 Da; Cyberlindnera mrakii [Kido 1984b]
- 42000 Da (sedimentation equilibrium centrifugation); Cyberlindnera mrakii [Kido 1984a]
- 47000 Da (4 * 47000, SDS-PAGE); Fusarium oxysporum [Kido 1978b]
- 60000 Da (gel filtration); Cyberlindnera mrakii [Kido 1976a]
- 64000 Da (equilibrium sedimentation); Cyberlindnera mrakii [Kido 1976a]
- 70000 Da (gel filtration); Neurospora crassa [Gorlatova 1998]
- 80000 Da (recombinant enzyme, gel filtration); Neurospora crassa [Francis 2005]

pH optimum:
- when the enzyme is dialyzed against 10 mM potassium phosphate buffer (pH 7.0) immediately after reduction by dithionite, the absorption spectrum similar to that of the native enzyme appears with concomitant restoration of approximately 80% of the activity; Cyberlindnera mrakii [Kido 1976a]
- 5.5 (assay at); Fusarium oxysporum [Gadda 1999]
- 6.5 (assay at); Cyberlindnera mrakii, Neurospora crassa, Pseudomonas aeruginosa [Kido 1984c, Gorlatova 1998, Ha 2006]
- 6.5 (oxidation of anionic form of 2-nitropropane); Cyberlindnera mrakii [Kido 1984a]
- 7 (assay at); Fusarium oxysporum [Gadda 1999]
- 7 (assay at, pH 8.0 for 2-nitropropane and 1-nitropropane and pH 7.0 for nitroethane); Cyberlindnera mrakii [Kido 1976b]
- 7.4 (assay at); Cyberlindnera mrakii, Pseudomonas aeruginosa, Neurospora crassa, Cyberlindnera saturnus [Mijatovic 2008, Gadda 2009, Francis 2012, Smitherman 2013]
- 7.4-8 (assay at); Neurospora crassa, Cyberlindnera saturnus [Gadda 2009]
- 7.5 (assay at); Pseudomonas aeruginosa [Salvi 2014]
- 8; Cyberlindnera mrakii, Fusarium oxysporum, Neurospora crassa [Kido 1976a, Kido 1978b, Francis 2005]
- 8 (assay at); Neurospora crassa, Cyberlindnera mrakii, Streptomyces ansochromogenes [Francis 2005, Mijatovic 2008, Li 2011]
- 8 (assay at, pH 8.0 for 2-nitropropane and 1-nitropropane and pH 7.0 for nitroethane); Cyberlindnera mrakii [Kido 1976b]
- 8 (oxidation of neutral form of 2-nitropropane); Cyberlindnera mrakii [Kido 1984a]
- 8.5; Neurospora crassa [Francis 2006]
- 9.5 (assay at); Neurospora crassa [Francis 2008]

pH range:
- 6-10 (assays are carried out at pH 6, 8, 9.5, and 10); Neurospora crassa [Francis 2008]
- 6-9 (investigation of the pH effects on the kcat/Km-values); Neurospora crassa [Francis 2006]
- 6-9.5; Neurospora crassa [Francis 2005]
- 7-8.5; Cyberlindnera mrakii [Kido 1976a]
- 7-8.5 (when the enzyme is acidified to pH 3.0 and treated in the same way, the prosthetic groups do not dissociate from the protein and almost full activity remained); Cyberlindnera mrakii [Kido 1976a]

Temperature optimum:
- 30 °C; Neurospora crassa [Francis 2005, Francis 2006]
- 30 °C (assay at); Neurospora crassa, Fusarium oxysporum, Pseudomonas aeruginosa, Cyberlindnera mrakii, Cyberlindnera saturnus [Gorlatova 1998, Gadda 1999, Francis 2005, Ha 2006, Mijatovic 2008, Francis 2008, Gadda 2009, Francis 2012, Smitherman 2013, Salvi 2014]
- 37 °C (assay at); Fusarium oxysporum, Cyberlindnera mrakii, Mycobacterium tuberculosis [Kido 1978b, Kido 1976b, Klinkenberg 2013]
- 40 °C; Cyberlindnera mrakii, Fusarium oxysporum [Kido 1976a, Kido 1978b]
- 7 °C (assay at); Cyberlindnera saturnus [Smitherman 2013]

Temperature range:
- 20-45 °C; Cyberlindnera mrakii, Fusarium oxysporum [Kido 1976a, Kido 1978b]
- 20-50 °C; Fusarium oxysporum [Kido 1978b]

pH stability:
- 6-10 (stable); Fusarium oxysporum [Kido 1978b]

Thermal stability:
- 40 °C (5 min, no loss of activity); Fusarium oxysporum [Kido 1978b]
- 45 °C (5 min, 14% loss of activity); Fusarium oxysporum [Kido 1978b]
- 50 °C (5 min, 21.5% loss of activity); Fusarium oxysporum [Kido 1978b]
- 55 °C (5 min, 60.6% loss of activity); Fusarium oxysporum [Kido 1978b]
- 60 °C (5 min, 91% loss of activity); Fusarium oxysporum [Kido 1978b]
- 65 °C (5 min, complete inactivation); Fusarium oxysporum [Kido 1978b]

Stability:
- denaturation by sodium dithionite; Cyberlindnera mrakii [Kido 1976a]
- gradual and irreversible loss of activity after treatment with 1% sodium lauryl sulfate or 6 M guanidine HCl, activity is reduced to 50% of its initial activity after 50 min at 37°C, complete loss of activity after 10 h; Cyberlindnera mrakii [Kido 1976a]
- immediate denaturation with 8 M urea or thiourea; Cyberlindnera mrakii [Kido 1976a]

Storage:
- -20°C, 1 mM or 10 mM potassium phosphate buffer, pH 7.0, at least 3 months; Fusarium oxysporum [Kido 1978b]
- -20°C, 50 mM potassium phosphate, pH 7.4, 6 months, no loss of activity; Neurospora crassa [Francis 2005]

Crystal structure:
- crystal structure of NAO from Streptomyces ansochromogenes is determined. It consists of two domains, a TIM barrel domain bound to FMN and C-terminal domain with a novel folding pattern; Streptomyces ansochromogenes [Li 2011]
- crystallization of the substrate and the complex; Cyberlindnera mrakii [Balogh-Hergovich 1998]
- hanging drop vapor diffusion method, using 21% (w/v) PEG 3350, 70 mM sodium citrate at pH 4.0, and 100 mM ammonium acetate; Cyberlindnera saturnus [Agniswamy 2018]
- hanging drop vapour diffusion method using 10% (w/v) polyethylene glycol monomethyl ether 5000; Pseudomonas aeruginosa [Ha 2006]
- purified recombinant His-tagged enzyme, vapor diffusion hanging drop method at room temperature, 0.002 ml of 14 mg/ml protein in 50 mM Tris-Cl, pH 8.0, 100 mM NaCl, 20 mM 2-nitropropane, with 0.002 ml of reservoir solution containing 14% w/v PEG 5000 monomethylether and 0.1 M Na-HEPES, pH 7.0, and equilibration against 1 ml of reservoir solution, 7-10 days, X-ray diffraction structure determination and analysis at 1.44 A resolution, molecular replacement; Pseudomonas aeruginosa [Salvi 2014]

Cloning:
- expressed as a His-tagged fusion protein in Escherichia coli; Mycobacterium tuberculosis [Klinkenberg 2013]
- expressed in Escherichia coli; Cyberlindnera mrakii, Streptomyces ansochromogenes [Mijatovic 2008, Li 2011]
- expressed in Escherichia coli BL21(DE3) cells; Neurospora crassa [Francis 2005, Vodovoz 2020]
- expressed in Escherichia coli BL21(DE3) pLysS cells; Metarhizium brunneum [Cervantes Quintero 2020]
- expressed in Escherichia coli C41(DE3) cells; Pseudomonas aeruginosa [Ha 2006]
- expression in Escherichia coli; Neurospora crassa [Francis 2008]
- gene ncd-2, expression in Escherichia coli strain BL21(DE3), subcloning in strain XL-1 Blue; Neurospora crassa [Francis 2005]
- gene ncd-2, expression in Escherichia coli strain BL21(DE3), subcloning in strain XL-1 Blue; expressed in Escherichia coli BL21(DE3) cells; Neurospora crassa [Francis 2005]
- gene PA4202 or nmoA, monocistronic, low expression level gene, has an intergenic region of 97 nucleotides with neighbouring gene PA4201 (ddlA) encoding D-alanine alanine ligase, and an intergenic region of 107 nucleotides with gene PA4203 encoding a LysR regulator, PA4203 (nmoR) represses its own transcription and the expression of PA4202 (nmoA), presence of a single NmoR binding site between nmoA and nmoR, and interaction of NmoR with the intergenic nmoA-nmoR control region. In silico analysis of the ddlA-nmoA-nmoR-ppgL locus in Pseudomonas aeruginosa genomes, transcriptome analysis; Pseudomonas aeruginosa [Vercammen 2015]
- gene pa4202, DNA and amino acid sequence determination and analysis, recombinant expression of His-tagged enzyme in Escherichia coli strain Rosetta(DE3)pLysS; Pseudomonas aeruginosa [Salvi 2014]

Purification:
- DEAE fast flow column chromatography and Hi-Prep 16/10 octyl fast flow column chromatography; Neurospora crassa [Francis 2005]
- DEAE fast flow column chromatography and Hi-Prep 16/10 octyl fast flow column chromatography; recombinant enzyme from Escherichia coli strain BL21(DE3) by ammonium sulfate fractionation, DEAE and octyl resin chromatography; Neurospora crassa [Francis 2005]
- HiLoad XK 16 Superdex 200 prep-grade column gel filtration and Mono Q HR5/5 column chromatography; Pseudomonas aeruginosa [Ha 2006]
- HisTrap column chromatography; Metarhizium brunneum [Cervantes Quintero 2020]
- phenyl Sepharose column chromatography and DEAE Sepharose column chromatography; Neurospora crassa [Vodovoz 2020]
- purified to homogeneity; Cyberlindnera mrakii [Kido 1978a]
- recombinant enzyme from Escherichia coli strain BL21(DE3) by ammonium sulfate fractionation, DEAE and octyl resin chromatography; Neurospora crassa [Francis 2005]
- recombinant His-tagged enzyme from Escherichia coli strain Rosetta(DE3)pLysS by affinity chromatography; Pseudomonas aeruginosa [Salvi 2014]
- to homogeneity; Cyberlindnera mrakii, Fusarium oxysporum, Neurospora crassa [Kido 1984a, Kido 1976a, Kido 1978b, Gorlatova 1998]
- using Ni-NTA chromatography; Mycobacterium tuberculosis [Klinkenberg 2013]

Names used:
- 2-nitropropane dioxygenase; Cyberlindnera mrakii, Neurospora crassa, Pseudomonas aeruginosa [Kido 1984a, Kido 1976a, Kido 1978a, Kido 1984b, Kido 1984c, Gorlatova 1998, Francis 2005, Francis 2006, Ha 2006, Mijatovic 2008, Francis 2008, Balogh-Hergovich 1998]
- NAO; Neurospora crassa [Francis 2006]
- ncd2; Neurospora crassa [Torres-Guzman 2021]
- nitroalkane oxidase; Fusarium oxysporum, Streptomyces ansochromogenes [Kido 1978b, Gadda 1999, Li 2011]
- nitroalkane-oxidizing enzyme; Cyberlindnera mrakii [Kido 1976b]
- nitronate monooxygenase; Neurospora crassa, Cyberlindnera mrakii, Cyberlindnera saturnus, Mycobacterium tuberculosis [Francis 2009b, Francis 2012, Smitherman 2013, Klinkenberg 2013]
- nitropropane dioxygenase; Pseudomonas aeruginosa [Vercammen 2015]
- NMO; Neurospora crassa, Cyberlindnera saturnus, Pseudomonas aeruginosa, Metarhizium brunneum [Gadda 2009, Salvi 2014, Cervantes Quintero 2020, Torres-Guzman 2021, Vodovoz 2020, Su 2019, Agniswamy 2018]
- NMO-Nc; Neurospora crassa [Francis 2012]
- NMO-Ws; Cyberlindnera saturnus [Francis 2012]
- nmoA; Pseudomonas aeruginosa [Vercammen 2015]
- Npd1; Metarhizium brunneum [Cervantes Quintero 2020]
- Npd2; Metarhizium brunneum [Cervantes Quintero 2020]
- Npd3; Metarhizium brunneum [Cervantes Quintero 2020]
- Npd4; Metarhizium brunneum [Cervantes Quintero 2020]
- Npd5; Metarhizium brunneum [Cervantes Quintero 2020]
- Npd6; Metarhizium brunneum [Cervantes Quintero 2020]
- P3N monooxygenase; Pseudomonas aeruginosa [Vercammen 2015]
- Pa-NMO; Pseudomonas aeruginosa [Salvi 2014]
- PA4202; Pseudomonas aeruginosa [Vercammen 2015, Salvi 2014]
- protein PA4202; Pseudomonas aeruginosa [Salvi 2014]
- Rv1894c; Mycobacterium tuberculosis [Klinkenberg 2013]
- Sa-NAO; Streptomyces ansochromogenes [Li 2011]

References:
[Kido 1984a] Kido, T.; Tanizawa, K.; Inagaki, K.; Yoshimura, T.; Ishida, M.; Hashizume, K.; Soda, K. 2-Nitropropane dioxygenase from Hansenula mrakii: re-characterization of the enzyme and oxidation of anionic nitroalkanes (1984), Agric. Biol. Chem., 48, 2549-2554.
[Kido 1976a] Kido, T.; Soda, K.; Suzuki, T.; Asada, K. A new oxygenase, 2-nitropropane dioxygenase of Hansenula mrakii. Enzymologic and spectrophotometric properties (1976), J. Biol. Chem., 251, 6994-7000.
[Kido 1978a] Kido, T.; Soda, K.; Asada, K. Properties of 2-nitropropane dioxygenase of Hansenula mrakii. Formation and participation of superoxide (1978), J. Biol. Chem., 253, 226-232.
[Kido 1978b] Kido, T.; Hashizume, K.; Soda, K. Purification and properties of nitroalkane oxidase from Fusarium oxysporum (1978), J. Bacteriol., 133, 53-58.
[Kido 1984b] Kido, T.; Tanizawa, K.; Ishida, M.; Inagaki, K.; Soda, K. Characterization of primary nitroalkane oxidation by 2-nitropropane dioxygenase (1984), Agric. Biol. Chem., 48, 1361-1362.
[Kido 1984c] Kido, T.; Soda, K. Oxidation of anionic nitroalkanes by flavoenzymes, and participation of superoxide anion in the catalysis (1984), Arch. Biochem. Biophys., 234, 468-475.
[Gorlatova 1998] Gorlatova, N.; Tchorzewski, M.; Kurihara, T.; Soda, K.; Esaki, N. Purification, characterization, and mechanism of a flavin mononucleotide-dependent 2-nitropropane dioxygenase from Neurospora crassa (1998), Appl. Environ. Microbiol., 64, 1029-1033.
[Gadda 1999] Gadda, G.; Fitzpatrick, P.F. Substrate specificity of a nitroalkane-oxidizing enzyme (1999), Arch. Biochem. Biophys., 363, 309-313.
[Kido 1976b] Kido, T.; Yamamoto, T.; Soda, K. Purification and properties of nitroalkane-oxidizing enzyme from Hansenula mrakii (1976), J. Bacteriol., 126, 1261-1265.
[Francis 2005] Francis, K.; Russell, B.; Gadda, G. Involvement of a flavosemiquinone in the enzymatic oxidation of nitroalkanes catalyzes by 2-nitropropane dioxygenase (2005), J. Biol. Chem., 280, 5195-5204.
[Francis 2006] Francis, K.; Gadda, G. Probing the chemical steps of nitroalkane oxidation catalyzed by 2-nitropropane dioxygenase with solvent viscosity, pH, and substrate kinetic isotope effects (2006), Biochemistry, 45, 13889-13898.
[Ha 2006] Ha, J.Y.; Min, J.Y.; Lee, S.K.; Kim, H.S.; Kim, d.o.J.; Kim, K.H.; Lee, H.H.; Kim, H.K.; Yoon, H.J.; Suh, S.W. Crystal structure of 2-nitropropane dioxygenase complexed with FMN and substrate. Identification of the catalytic base (2006), J. Biol. Chem., 281, 18660-18667.
[Mijatovic 2008] Mijatovic, S.; Gadda, G. Oxidation of alkyl nitronates catalyzed by 2-nitropropane dioxygenase from Hansenula mrakii (2008), Arch. Biochem. Biophys., 473, 61-68.
[Francis 2008] Francis, K.; Gadda, G. The nonoxidative conversion of nitroethane to ethylnitronate in Neurospora crassa 2-nitropropane dioxygenase is catalyzed by Histidine 196 (2008), Biochemistry, 47, 9136-9144.
[Gadda 2009] Gadda, G.; Francis, K. Nitronate monooxygenase, a model for anionic flavin semiquinone intermediates in oxidative catalysis (2009), Arch. Biochem. Biophys., 493, 53-61.
[Francis 2009b] Francis, K.; Gadda, G. Kinetic evidence for an anion binding pocket in the active site of nitronate monooxygenase (2009), Bioorg. Chem., 37, 167-172.
[Balogh-Hergovich 1998] Balogh-Hergovich, E.; Speier, G.; Huttner, G.; Zsolnai, L. Copper-mediated oxygenation of nitronate to nitrite and acetone in a copper(I) nitronate complex (1998), Inorg. Chem., 37, 6535-6537.
[Li 2011] Li, Y.; Gao, Z.; Hou, H.; Li, L.; Zhang, J.; Yang, H.; Dong, Y.; Tan, H. Crystal structure and site-directed mutagenesis of a nitroalkane oxidase from Streptomyces ansochromogenes (2011), Biochem. Biophys. Res. Commun., 405, 344-348.
[Francis 2012] Francis, K.; Nishino, S.F.; Spain, J.C.; Gadda, G. A novel activity for fungal nitronate monooxygenase: detoxification of the metabolic inhibitor propionate-3-nitronate (2012), Arch. Biochem. Biophys., 521, 84-89.
[Smitherman 2013] Smitherman, C.; Gadda, G. Evidence for a transient peroxynitro acid in the reaction catalyzed by nitronate monooxygenase with propionate 3-nitronate (2013), Biochemistry, 52, 2694-2704.
[Klinkenberg 2013] Klinkenberg, L.G.; Karakousis, P.C. Rv1894c is a novel hypoxia-induced nitronate monooxygenase required for Mycobacterium tuberculosis virulence (2013), J. Infect. Dis., 207, 1525-1534.
[Vercammen 2015] Vercammen, K.; Wei, Q.; Charlier, D.; Doetsch, A.; Hauessler, S.; Schulz, S.; Salvi, F.; Gadda, G.; Spain, J.; Rybtke, M.L.; Tolker-Nielsen, T.; Dingemans, J.; Ye, L.; Cornelis, P. Pseudomonas aeruginosa LysR PA4203 regulator NmoR acts as a repressor of the PA4202 nmoA gene, encoding a nitronate monooxygenase (2015), J. Bacteriol., 197, 1026-1039 .
[Salvi 2014] Salvi, F.; Agniswamy, J.; Yuan, H.; Vercammen, K.; Pelicaen, R.; Cornelis, P.; Spain, J.C.; Weber, I.T.; Gadda, G. The combined structural and kinetic characterization of a bacterial nitronate monooxygenase from Pseudomonas aeruginosa PAO1 establishes NMO class I and II (2014), J. Biol. Chem., 289, 23764-23775 .
[Cervantes Quintero 2020] Cervantes Quintero, K.Y.; Padilla Guerrero, I.E.; Torres Guzman, J.C.; Villa Martinez, B.G.; Valencia Felix, A.; Gonzalez Hernandez, G.A. Members of the nitronate monooxygenase gene family from Metarhizium brunneum are induced during the process of infection to Plutella xylostella (2020), Appl. Microbiol. Biotechnol., 104, 2987-2997 .
[Torres-Guzman 2021] Torres-Guzman, J.; Padilla-Guerrero, I.; Cervantes-Quintero, K.; Martinez-Vazquez, A.; Ibarra-Guzman, M.; Gonzalez-Hernandez, G. Peculiarities of nitronate monooxygenases and perspectives for in vivo and in vitro applications (2021), Appl. Microbiol. Biotechnol., 105, 8019-8032 .
[Vodovoz 2020] Vodovoz, M.; Gadda, G. Kinetic solvent viscosity effects reveal a protein isomerization in the reductive half-reaction of Neurospora crassa class II nitronate monooxygenase (2020), Arch. Biochem. Biophys., 695, 108625 .
[Su 2019] Su, D.; Kabir, M.P.; Orozco-Gonzalez, Y.; Gozem, S.; Gadda, G. Fluorescence properties of flavin semiquinone radicals in nitronate monooxygenase (2019), ChemBioChem, 20, 1646-1652 .
[Agniswamy 2018] Agniswamy, J.; Reis, R.A.G.; Wang, Y.F.; Smitherman, C.; Su, D.; Weber, I.; Gadda, G. Crystal structure of yeast nitronate monooxygenase from Cyberlindnera saturnus (2018), Proteins, 86, 599-605 .